MNXR187177: L-ascorbate peroxidase

Reaction: 2 Ascorbate radical (MNXM1106980) = L-ascorbate (MNXM727871)
Not balanced or not checked.
Compounds:
- Ascorbate radical (MNXM1106980; seedM:cpd00766)
- L-ascorbate (MNXM727871; chebi:38290), C6H7O6, charge -1, SMILES O=C1O[C@H]([C@@H](O)CO)C([O-])=C1O

The same reaction in each source database:
- ModelSEED rxn46957 (L-ascorbate peroxidase): 2 Ascorbate radical = L-Ascorbate + H+
